Organism: Homo sapiens

Regulation collected from pathway and interaction resources:
1. CDKN2A (Tumor suppressor ARF) inhibits [this complex] [KEGG-MEDICUS, SIGNOR; PMID 11154267, 8891723]
2. CDKN2A (Cyclin-dependent kinase inhibitor 2A) inhibits [this complex] [KEGG-MEDICUS, SIGNOR; PMID 11154267, 8891723]
3. AQP5 (Aquaporin-5) activates [this complex] [SIGNOR; PMID 18583321]
4. CDC25A (M-phase inducer phosphatase 1) activates [this complex] [SIGNOR; PMID 23429262]
5. GSK3B (Glycogen synthase kinase-3 beta) inhibits [this complex] [SIGNOR; PMID 23552696]
6. Signalling regulators without a cited paper, each inhibits [this complex]: CDKN1A, CDKN2B [KEGG-MEDICUS]

Intercellular roles and location: intracellular

Target: CCND1+CDK4
Identifier: complex of P11802_P24385